Apoptosis of tumor cell induced by Dioscin
The anti-cancer activity of Dioscin: an update and future perspective. MengYue Wang, et al. Med Oncol. 2025 Feb 3;42(3). PMC11790812, F3

Mechanism of apoptosis of tumor cell induced by Dioscin. Dioscin induced apoptosis in tumor cells involves several links such as the Bcl-2 gene family, PI3K/AKT signaling pathway, triggering ROS generation, and up-regulation of p53 gene and protein expression

Automatic matches of the figure's words to Homo sapiens gene names (unchecked): ATM, BAX, BAD
